# yvjA-cccB

Organism: Bacillus subtilis 168
Source: DBTBS 4.1

Genes
Genes Synonyms Direction Genome position Function COG ID
yvjA
- 3626128..3626973 COG1284S
cccB
- 3625741..3626079 COG2010C

Operon evidence: Northern blotting (1.6 kb transcript)
Reference: Bengtsson J, et al. (1999)

Promoters

No Data

Terminator

Terminator sequence Absolute position Position from stop codon Free energy [kcal/mol] Downstream of
GTAAGATAAAAACATCCTTGCCGAGTGCTGGCAAGGATGTTTTTATGCCTTGAC
            >>>>>>>>>>>     <<<<<<<<<<<
3625706..3625732
9..35
-20.2
cccB
